EC 3.6.1.23: dUTP diphosphatase (BRENDA) (part 5 of 12)
Reaction: dUTP + H2O = dUMP + diphosphate

Inhibitors (-) (continued):
- 2'-deoxyuracil 5'-diphenyl phosphate; Homo sapiens [Musso-Buendia 2009]
- 2'-deoxyuridine (competitive inhibition); Plasmodium falciparum [Quesada-Soriano 2008]
- 2'-deoxyuridine 5'-(alpha,beta-imido)triphosphate; equine infectious anemia virus, Homo sapiens [Nord 1997, Miyakoshi 2012, Miyahara 2012]
- 2'-deoxyuridine 5'-(alpha,beta-imido)triphosphate (best inhibitor); Mycobacterium tuberculosis [Ramalho 2011]
- 3'-azido-2',3'-dideoxy-UTP (competitive inhibitor); Escherichia coli [Palmen 2010]
- 3'-deoxy-5'-O-(hydroxy{[hydroxy(phosphonooxy)phosphoryl]amino}phosphoryl)uridine; Homo sapiens [Varga 2007]
- 3'-deoxy-5'-O-(hydroxy{[hydroxy(phosphonooxy)phosphoryl]amino}phosphoryl)uridine (competitive inhibition); Escherichia coli [Kovari 2008]
- 3'-deoxy-5'-O-[hydroxy(phosphonoamino)phosphoryl]uridine (competitive inhibition); Escherichia coli [Kovari 2008]
- 3'-O-tert-butyldimethylsilyl-2',5'-dideoxyuridine 5'-N-diphenylphosphoramidate; Homo sapiens, Leishmania donovani, Leishmania major, Plasmodium falciparum [Nguyen 2005]
- 3'-O-tert-butyldimethylsilyl-5'-O-sulfamoyl-2'-deoxyuridine; Homo sapiens, Leishmania donovani, Leishmania major, Plasmodium falciparum [Nguyen 2005]
- 3-(2,2-difluoroethoxy)-N-(2-(4-((2,4-dioxo-3,4-dihydropyrimidin-1(2H)-yl)methyl)phenyl)propan-2-yl)-benzenesulfonamide; Homo sapiens [Miyahara 2012]
- 3-(2,4-dioxo-3,4-dihydropyrimidin-1(2H)-yl)-N-(2,4,4-trimethylpentan-2-yl)propanamide; Homo sapiens [Miyakoshi 2012]
- 3-(2,4-dioxo-3,4-dihydropyrimidin-1(2H)-yl)-N-(2-methylbutan-2-yl)propanamide; Homo sapiens [Miyakoshi 2012]
- 3-(2,4-dioxo-3,4-dihydropyrimidin-1(2H)-yl)-N-(2-phenylethyl)propanamide; Homo sapiens [Miyakoshi 2012]
- 3-(2,4-dioxo-3,4-dihydropyrimidin-1(2H)-yl)-N-(3-ethylhexan-3-yl)propanamide; Homo sapiens [Miyakoshi 2012]
- 3-(2,4-dioxo-3,4-dihydropyrimidin-1(2H)-yl)-N-(3-phenylpropyl)propanamide; Homo sapiens [Miyakoshi 2012]
- 3-(2,4-dioxo-3,4-dihydropyrimidin-1(2H)-yl)-N-(diphenylmethyl)propanamide; Homo sapiens [Miyakoshi 2012]
- 3-(cyclopentyloxy)-N-(2-(4-((2,4-dioxo-3,4-dihydropyrimidin-1(2H)-yl)methyl)phenyl)propan-2-yl)-benzenesulfonamide; Homo sapiens [Miyahara 2012]
- 3-(cyclopropylmethoxy)-N-(2-(4-((2,4-dioxo-3,4-dihydropyrimidin-1(2H)-yl)methyl)phenyl)propan-2-yl)-benzenesulfonamide; Homo sapiens [Miyahara 2012]
- 3-(cyclopropylmethoxy)-N-[5-[(2,4-dioxo-3,4-dihydropyrimidin-1(2H)-yl)methoxy]-2-methylpentan-2-yl]benzenesulfonamide; Homo sapiens [Miyahara 2012]
- 3-[5-(trityloxy)tetrahydrofuran-2-yl]pyridine-2,6(1H,3H)-dione; Homo sapiens [Musso-Buendia 2009]
- 4-(2,4-dioxo-3,4-dihydropyrimidin-1(2H)-yl)-N-(1-hydroxy-2-methyl-1,1-diphenylpropan-2-yl)butanamide; Homo sapiens [Miyakoshi 2012]
- 4-(2,4-dioxo-3,4-dihydropyrimidin-1(2H)-yl)-N-(1-hydroxy-2-methylpropan-2-yl)butanamide; Homo sapiens [Miyakoshi 2012]
- 4-(2,4-dioxo-3,4-dihydropyrimidin-1(2H)-yl)-N-(2,2-diphenylethyl)-N-methylbutanamide; Homo sapiens [Miyakoshi 2012]
- 4-(2,4-dioxo-3,4-dihydropyrimidin-1(2H)-yl)-N-(2,2-diphenylethyl)butanamide; Homo sapiens [Miyakoshi 2012]
- 4-(2,4-dioxo-3,4-dihydropyrimidin-1(2H)-yl)-N-(2,4,4-trimethylpentan-2-yl)butanamide; Homo sapiens [Miyakoshi 2012]
- 4-(2,4-dioxo-3,4-dihydropyrimidin-1(2H)-yl)-N-(2-hydroxy-2,2-diphenylethyl)-N-methylbutanamide; Homo sapiens [Miyakoshi 2012]
- 4-(2,4-dioxo-3,4-dihydropyrimidin-1(2H)-yl)-N-(2-methyl-1-phenylpropan-2-yl)butanamide; Homo sapiens [Miyakoshi 2012]
- 4-(2,4-dioxo-3,4-dihydropyrimidin-1(2H)-yl)-N-(2-methyl-4-phenylbutan-2-yl)butanamide; Homo sapiens [Miyakoshi 2012]
- 4-(2,4-dioxo-3,4-dihydropyrimidin-1(2H)-yl)-N-(2-phenylpropan-2-yl)butanamide; Homo sapiens [Miyakoshi 2012]
- 4-(2,4-dioxo-3,4-dihydropyrimidin-1(2H)-yl)-N-(3-ethylpentan-3-yl)butanamide; Homo sapiens [Miyakoshi 2012]
- 4-(2,4-dioxo-3,4-dihydropyrimidin-1(2H)-yl)-N-(diphenylmethyl)butanamide; Homo sapiens [Miyakoshi 2012]
- 4-(2,4-dioxo-3,4-dihydropyrimidin-1(2H)-yl)-N-[2-methyl-1-(naphthalen-2-yl)propan-2-yl]butanamide; Homo sapiens [Miyakoshi 2012]
- 4-(2,4-dioxo-3,4-dihydropyrimidin-1(2H)-yl)-N-phenylbutanamide; Homo sapiens [Miyakoshi 2012]
- 4-hydroxymercuribenzoate (5 mM, complete inhibition); Homo sapiens [Williams 1984b]
- 5'-(2,2-dimethyl-1,1-diphenylpropan-1-yl)-2',3'-dideoxyuracil; Homo sapiens [Musso-Buendia 2009]
- 5'-(2,2-dimethyl-1,1-diphenylpropan-1-yl)-2'-deoxyuracil; Homo sapiens [Musso-Buendia 2009]
- 5'-(2,2-dimethyl-1,1-diphenylpropan-1-yl)-3'-methyl-2',3'-dideoxyuracil; Homo sapiens [Musso-Buendia 2009]
- 5'-(2,3,3-trimethylbutan-2-yl)-3'-methyl-2',3'-dideoxyuracil; Homo sapiens [Musso-Buendia 2009]
- 5'-(2,4-dimethyl-3-(1-methylethyl)pentan-3-yl)-2'-deoxyuracil; Homo sapiens [Musso-Buendia 2009]
- 5'-(P3-benzyl-alpha,beta-methylene)-2'deoxyuridine; Homo sapiens [Miyakoshi 2012]
- 5'-adamantoyl-3'-methyl-2',3'-dideoxyuracil; Homo sapiens [Musso-Buendia 2009]
- 5'-hexadecanoyl-3'-methyl-2',3'-dideoxyuracil; Homo sapiens [Musso-Buendia 2009]
- 5'-O-(1-adamantoyl)-2',3'-didehydro-2',3'-dideoxyuridine; Homo sapiens, Leishmania donovani, Leishmania major, Plasmodium falciparum [Nguyen 2005]
- 5'-O-(4,4'-dimethoxytrityl)-2'-deoxyuridine; Trypanosoma cruzi [Bernier-Villamor 2002]
- 5'-O-sulfamoylcarbamoyl-2',3'-didehydro-2',3'-dideoxyuridine; Homo sapiens, Leishmania donovani, Leishmania major, Plasmodium falciparum [Nguyen 2005]
- 5'-O-triphenylsilyl-2',3'-didehydro-2',3'-dideoxyuridine; Homo sapiens, Leishmania donovani, Leishmania major, Plasmodium falciparum [Nguyen 2005]
- 5'-O-triphenylsilyl-2',3'-dideoxy-3'-fluorouridine; Homo sapiens, Leishmania donovani, Leishmania major, Plasmodium falciparum [Nguyen 2005]
- 5'-O-triphenylsilyl-2'-deoxyuridine; Homo sapiens, Leishmania donovani, Leishmania major, Plasmodium falciparum [Nguyen 2005]
- 5'-pentanoylamino-2',5'-dideoxyuridine; Homo sapiens, Leishmania donovani, Leishmania major, Plasmodium falciparum [Nguyen 2005]
- 5'-tert-butyldiphenylsilyloxy-2',3'-dideoxy-3'-fluorouridine; Homo sapiens, Leishmania donovani, Leishmania major, Plasmodium falciparum [Nguyen 2005]
- 5'-tritylamino-2',5'-dideoxyuridine; Homo sapiens, Leishmania donovani, Leishmania major, Plasmodium falciparum [Nguyen 2005]
- 5'-tritylamino-3'-fluoro-2',3',5'-trideoxyuridine; Homo sapiens, Leishmania donovani, Leishmania major, Plasmodium falciparum [Nguyen 2005]
- 5-Aminouracil (5 mM, 50% loss of activity); Allium cepa [Pardo 1990]
- 6-aminouracil (5 mM, 60% loss of activity); Allium cepa [Pardo 1990]
- 8-azido-ATP (competitive); Vaccinia virus [Roseman 1996]
- Ag+; Human alphaherpesvirus 2 [Williams 1987]
- alpha,beta-imido-dUDP; Trypanosoma cruzi [Bernier-Villamor 2002]
- alpha,beta-imido-dUDP (potent inhibition); Campylobacter jejuni [Musso-Buendia 2009]
- alpha,beta-imido-dUTP; Homo sapiens, Methanocaldococcus jannaschii, Mycobacterium tuberculosis [Toth 2007, Siggaard 2009, Takacs 2010, Pecsi 2010]
- alpha,beta-imido-dUTP (competitive inhibition); Plasmodium falciparum [Quesada-Soriano 2008]
- alpha,beta-imido-dUTP (substrate analogue, inhibits the wild-type enzyme, not mutant S72A); Escherichia coli [Palmen 2008]
- alpha-beta-imido-dUTP (competitive, strong inhibition); Leishmania major [Hidalgo-Zarco 2001]
- Ba2+; Spbetavirus SPbeta [Persson 2005]
- bacteriophage PBS2-induced inhibitor (seems to form a high MW complex with the Bacillus subtilis dUTPase, the lower MW enzyme form of dUTPase is not inactivated by the protease inhibitor); Bacillus subtilis [Price 1975]
- beta-hydroxyisovalerylshikonin (an ATP-noncompetitive inhibitor of protein tyrosine kinases, induces apoptosis in human lung cancer DMS114 cells through reduction of dUTP nucleotidohydrolase activity, acts synergistically with 5-fluorouracil, overview); Homo sapiens [Kajimoto 2008]
- bovine serum albumin (38% inhibition at 0.01%); Thermococcus onnurineus [Cho 2007]
- Ca2+; Drosophila melanogaster, Spbetavirus SPbeta [Giroir 1987, Persson 2005]
- Ca2+ (5 mM, 69% inhibition); Rattus norvegicus [Hokari 1982]
- Cd2+; Spbetavirus SPbeta [Persson 2005]
- Cu2+; Homo sapiens, Human alphaherpesvirus 2 [Ingraham 1982, Williams 1987]
- Cu2+ (0.5 mM, 50% inhibition); Homo sapiens [Williams 1979]
- dCTP; Human alphaherpesvirus 1 [Bergman 1998]
- deoxyuridine; equine infectious anemia virus [Nord 1997]
- diphosphate; Homo sapiens [Wist 1979]
- dTMP; Homo sapiens, Plasmodium falciparum [Quesada-Soriano 2010]
- dTTP; equine infectious anemia virus, Human alphaherpesvirus 1 [Nord 1997, Bergman 1998]
- dTTP (competitive feedback inhibition); Methanocaldococcus jannaschii [Huffman 2003]
- dUDP; Leishmania major, equine infectious anemia virus, Human alphaherpesvirus 1, Bacillus subtilis, Drosophila melanogaster [Camacho 2000, Nord 1997, Shao 1997, Bergman 1998, Persson 2001, Kovari 2004a]
- dUDP (binding structure); Trypanosoma cruzi [Stout 2004]
- dUDP (competitive); Leishmania major [Hidalgo-Zarco 2001]
- dUDP (competitive inhibition); Plasmodium falciparum [Quesada-Soriano 2008]
- dUMP; Leishmania major, equine infectious anemia virus, Drosophila melanogaster [Camacho 2000, Nord 1997, Kovari 2004a]
- dUMP (competitive); Leishmania major [Hidalgo-Zarco 2001]
- dUMP (product inhibition); Trypanosoma cruzi, Campylobacter jejuni, Homo sapiens [McCarthy 2006, Musso-Buendia 2009]
- dUMP (product, competitive inhibition); Plasmodium falciparum [Quesada-Soriano 2008]
- dUMP (weak); equine infectious anemia virus [Shao 1997]
- dUMP alphaS; Human alphaherpesvirus 1 [Bergman 1998]
- dUTP; Plasmodium falciparum [Quesada-Soriano 2008]
- dUTP (substrate inhibition at higher concentrations); Paramecium bursaria Chlorella virus 1 [Zhang 2005]
- dUTPalphaS; Human alphaherpesvirus 1 [Bergman 1998]
- EDTA; Bacillus subtilis, Homo sapiens, Drosophila melanogaster, Rattus norvegicus [Price 1975, Wist 1979, Giroir 1987, Hokari 1987]
- EDTA (0.5 mM, more than 90% inhibition); Homo sapiens [Ingraham 1982]
- EDTA (1 mM, 65% loss of activity); Allium cepa [Pardo 1990]
- EDTA (1 mM, 91% inhibition); Rattus norvegicus [Hokari 1982]
- EDTA (2 mM, complete inhibition); Escherichia coli [Shlomai 1978]
- EDTA (causes a 105fold decrease and a 12fold increase of the kcat and Km values for dUTP hydrolysis, respectively, compared to the dUTP-Mg2+ complex); Plasmodium falciparum [Quesada-Soriano 2008]
- EDTA (dissociation of the enzyme into its monomeric form); Homo sapiens [Caradonna 1984]
- EDTA (less than 10% residual activity at 1 mM); Saccharomyces cerevisiae [Tchigvintsev 2011]
- EDTA (reversed by Co2+ or Mg2+); Human alphaherpesvirus 2 [Williams 1987]
- EDTA (reversed by Mg2+ or Zn2+); Homo sapiens [Williams 1979]
- EDTA (reversed by Mg2+, Co2+ or Mn2+); Homo sapiens [Williams 1984b]
- EDTA (reversed by Mg2+, Mn2+ or Zn2+); Vaccinia virus [Roseman 1996]
- EDTA (reversed by Mg2+, Mn2+, Zn2+, Co2+ and Ca2+); Acholeplasma laidlawii [Williams 1984a]
- EGTA; Homo sapiens, Drosophila melanogaster, Vaccinia virus [Caradonna 1984, Giroir 1987, Roseman 1996]
- EGTA (10 mM, more than 90% inhibition); Homo sapiens [Ingraham 1982]
- fluorodeoxy-UMP; Homo sapiens, Plasmodium falciparum [Quesada-Soriano 2010]
- guanidine hydrochloride (kinetics of GuHCl-induced denaturation of the two dUTPase isozymes at pH 7.5, 4 °C and 1.5-4 M); Escherichia coli [Palmen 2008]
- Hg+; Human alphaherpesvirus 2 [Williams 1987]
- Hg2+; Human alphaherpesvirus 2 [Williams 1987]
- Hg2+ (10 mM HgCl2, 50% inhibition in absence of mercaptoethanol); Bacillus subtilis [Price 1975]
- KCl (0.4 mM, 29% loss of activity); Allium cepa [Pardo 1990]
- Mg2+ (complete inhibition by extensive dialysis against 0.0125 M MgCl2); Escherichia coli [Shlomai 1978]
- Mn2+; Homo sapiens [Ingraham 1982, Caradonna 1984]
- Mn2+ (5 mM, 26% inhibition); Rattus norvegicus [Hokari 1982]
- N,N-dibenzyl-3-(2,4-dioxo-3,4-dihydropyrimidin-1(2H)-yl)propanamide; Homo sapiens [Miyakoshi 2012]
- N-(2-(4-((2,4-dioxo-3,4-dihydropyrimidin-1(2H)-yl)methyl)-phenyl)propan-2-yl)-3-methoxybenzenesulfonamide; Homo sapiens [Miyahara 2012]
- N-(2-(4-((2,4-dioxo-3,4-dihydropyrimidin-1(2H)-yl)methyl)-phenyl)propan-2-yl)benzenesulfonamide; Homo sapiens [Miyahara 2012]
- N-[(1R)-1-[3-(cyclopropylmethoxy)-4-fluorophenyl]ethyl]-3-[(2,4-dioxo-3,4-dihydropyrimidin-1(2H)-yl)methoxy]propane-1-sulfonamide; Homo sapiens [Miyahara 2012]
- N-[(1R)-1-[3-(cyclopropylmethoxy)phenyl]ethyl]-3-[(2,4-dioxo-3,4-dihydropyrimidin-1(2H)-yl)methoxy]propane-1-sulfonamide; Homo sapiens [Miyahara 2012]
- N-[(2,4-dioxo-3,4-dihydropyrimidin-1(2H)-yl)acetyl]-D-alanyl-L-tyrosine; Trypanosoma cruzi [McCarthy 2006]
- N-[(2,4-dioxo-3,4-dihydropyrimidin-1(2H)-yl)acetyl]-L-alanyl-L-aspartic acid; Trypanosoma cruzi [McCarthy 2006]
- N-[(2,4-dioxo-3,4-dihydropyrimidin-1(2H)-yl)acetyl]-L-alanyl-L-glutamic acid; Trypanosoma cruzi [McCarthy 2006]
- N-[(2,4-dioxo-3,4-dihydropyrimidin-1(2H)-yl)acetyl]-L-alanyl-L-glutamine; Trypanosoma cruzi [McCarthy 2006]
- N-[(2,4-dioxo-3,4-dihydropyrimidin-1(2H)-yl)acetyl]-L-alanyl-L-lysine; Trypanosoma cruzi [McCarthy 2006]
- N-[(2,4-dioxo-3,4-dihydropyrimidin-1(2H)-yl)acetyl]-L-alanyl-L-threonine; Trypanosoma cruzi [McCarthy 2006]
- N-[(2,4-dioxo-3,4-dihydropyrimidin-1(2H)-yl)acetyl]-L-alanylglycine; Trypanosoma cruzi [McCarthy 2006]
- N-[(2,4-dioxo-3,4-dihydropyrimidin-1(2H)-yl)acetyl]glycyl-L-lysine; Trypanosoma cruzi [McCarthy 2006]
- N-[(2,4-dioxo-3,4-dihydropyrimidin-1(2H)-yl)acetyl]glycyl-L-threonine; Trypanosoma cruzi [McCarthy 2006]
- N-[(2,4-dioxo-3,4-dihydropyrimidin-1(2H)-yl)acetyl]glycyl-L-tyrosine; Trypanosoma cruzi [McCarthy 2006]
- N-[(2,4-dioxo-3,4-dihydropyrimidin-1(2H)-yl)acetyl]glycylglycine; Trypanosoma cruzi [McCarthy 2006]
- N-[2-[3-(cyclopropylmethoxy)phenyl]propan-2-yl]-3-[(2,4-dioxo-3,4-dihydropyrimidin-1(2H)-yl)methoxy]propane-1-sulfonamide; Homo sapiens [Miyahara 2012]
- N-[3-(tert-butyl diphenyl silanyloxy)-propyl]-2-uracil acetamide; Plasmodium falciparum [McCarthy 2009]
- N-[4-(tert-butyl diphenyl silanyloxy)-butyl]-2-uracil acetamide; Plasmodium falciparum [McCarthy 2009]
- N-[5-[(2,4-dioxo-3,4-dihydropyrimidin-1(2H)-yl)methoxy]-2-methylpentan-2-yl]benzenesulfonamide; Homo sapiens [Miyahara 2012]
- N-benzyl-4-(2,4-dioxo-3,4-dihydropyrimidin-1(2H)-yl)butanamide; Homo sapiens [Miyakoshi 2012]
- N-tert-butyl-4-(2,4-dioxo-3,4-dihydropyrimidin-1(2H)-yl)butanamide; Homo sapiens [Miyakoshi 2012]
- NaF; Leishmania major [Camacho 2000]
- NEM (12 mM, 14% loss of activity); Allium cepa [Pardo 1990]
- Pb2+; Human alphaherpesvirus 2 [Williams 1987]
- siRNAdUT3 (a 21 base-pair double-stranded RNA molecule targeted against the motif 3 of the enzyme, time- and dose-dependent decrease in the dUTPase activity in transfected cells); Homo sapiens [Studebaker 2005]
- staphylococcal repressor protein StlSaPIBov1 (highly potent inhibitor); Homo sapiens [Nyiri 2018]
- Stl protein; Aeromonas hydrophila, Campylobacter jejuni, Escherichia coli [Kerepesi 2016]
- Stl repressor protein from Staphylococcus aureus; Drosophila melanogaster [Benedek 2018]
- thymidine 5'-(alpha,beta-imido)triphosphate; Mycobacterium tuberculosis [Ramalho 2011]
- thymidine triphosphate (binding of thymidine triphosphate leads to disordered C-terminal arranged as a lid covering the active site, and the enzyme adapts an inactive conformation as a result of structural changes in the active site, mechanism, overview); Mycobacterium tuberculosis [Helt 2008]
- UDP; Human alphaherpesvirus 1 [Bergman 1998]
- Uracil; Human alphaherpesvirus 1 [Bergman 1998]
- Uracil (5 mM, 30% loss of activity); Allium cepa [Pardo 1990]
- Zn2+; Homo sapiens [Ingraham 1982]
- Zn2+ (5 mM, 23% inhibition); Rattus norvegicus [Hokari 1982]

Ki:
- Ki of developed inhibitors higher than 1 mM; Trypanosoma cruzi [McCarthy 2006]
- 0.0000067 mM for staphylococcal repressor protein StlSaPIBov1 (at pH 7.5 and 20°C); Homo sapiens [Nyiri 2018]
- 0.000021 mM for N-[(1R)-1-[3-(cyclopropylmethoxy)-4-fluorophenyl]ethyl]-3-[(2,4-dioxo-3,4-dihydropyrimidin-1(2H)-yl)methoxy]propane-1-sulfonamide (in 0.2 M Tris buffer (pH 7.4), 16 mM MgCl2, at 37°C); Homo sapiens [Miyahara 2012]
- 0.00004 mM for 1-[3-(tritylamino)propyl]pyrimidine-2,4(1H,3H)-dione (mutant enzyme K96A, at pH 8.0 and 25°); Plasmodium falciparum [Recio 2011]
- 0.00004 mM for 1-[4-hydroxy-3-[(tritylamino)methyl]butyl]pyrimidine-2,4(1H,3H)-dione (mutant enzyme K96A, at pH 8.0 and 25°); Plasmodium falciparum [Recio 2011]
- 0.00009 mM for 1-[(2E)-4-(trityloxy)but-2-en-1-yl]pyrimidine-2,4(1H,3H)-dione (mutant enzyme K96A, at pH 8.0 and 25°); Plasmodium falciparum [Recio 2011]
- 0.00011 mM for 2',5'-dideoxy-5'-(tritylamino)uridine (mutant enzyme K96A, at pH 8.0 and 25°); Plasmodium falciparum [Recio 2011]
- 0.00015 mM for 1-[6-(tritylamino)hexyl]pyrimidine-2,4(1H,3H)-dione (mutant enzyme K96A, at pH 8.0 and 25°); Plasmodium falciparum [Recio 2011]
- 0.0002 mM for 1-(3-tritylaminopropyl)uracil; Plasmodium falciparum [Nguyen 2006]
- 0.0002 mM for 1-[2-(carboxyethylamido)-4-trityloxybutyl]uracil (pH and temperature not specified in the publication); Plasmodium falciparum [Baragana 2011]
- 0.0002 mM for 1-[3-(tritylamino)propyl]pyrimidine-2,4(1H,3H)-dione (wild type enzyme, at pH 8.0 and 25°); Plasmodium falciparum [Recio 2011]
- 0.0002 mM for 1-[3-(tritylaminocarbonyl)propyl]uracil (pH 8.0, temperature not specified in the publication); Plasmodium falciparum [Hampton 2013]
- 0.0002 mM for 1-[4-hydroxy-3-[(tritylamino)methyl]butyl]pyrimidine-2,4(1H,3H)-dione (wild type enzyme, at pH 8.0 and 25°); Plasmodium falciparum [Recio 2011]
- 0.0002 mM for 2',5'-dideoxy-5'-(tritylamino)uridine (pH 5.7-6.2, recombinant enzyme); Plasmodium falciparum [Whittingham 2005]
- 0.0002 mM for 5'-tritylamino-2',5'-dideoxyuridine; Plasmodium falciparum [Nguyen 2005]
- 0.00021 mM for 1-[(2R,5S)-5-([[tert-butyl(diphenyl)silyl]oxy]methyl)-2,5-dihydrofuran-2-yl]pyrimidine-2,4(1H,3H)-dione (mutant enzyme K96A, at pH 8.0 and 25°); Plasmodium falciparum [Recio 2011]
- 0.00024 mM for 1-[4-hydroxy-3-(tritylaminomethyl)butyl]uracil; Plasmodium falciparum [Nguyen 2006]
- 0.00024 mM for 2',5'-dideoxy-5'-(tritylamino)uridine (wild type enzyme, at pH 8.0 and 25°); Plasmodium falciparum [Recio 2011]
- 0.00024 mM for alpha,beta-imido-dUDP (25°C); Trypanosoma cruzi [Bernier-Villamor 2002]
- 0.00027 mM for 1-[4-hydroxy-3-[(tritylamino)methyl]butyl]pyrimidine-2,4(1H,3H)-dione (mutant enzyme I117A, at pH 8.0 and 25°); Plasmodium falciparum [Recio 2011]
- 0.00039 mM for 1-[(2R,5S)-5-[(trityloxy)methyl]-2,5-dihydrofuran-2-yl]pyrimidine-2,4(1H,3H)-dione (mutant enzyme K96A, at pH 8.0 and 25°); Plasmodium falciparum [Recio 2011]
- 0.0004 mM for 1-[2-(hydroxyethylamido)-4-trityloxybutyl]uracil (pH and temperature not specified in the publication); Plasmodium falciparum [Baragana 2011]
- 0.0005 mM for 1-[2-(carboethoxyethylamido)-4-trityloxybutyl]uracil (pH and temperature not specified in the publication); Plasmodium falciparum [Baragana 2011]
- 0.0006 mM for 1-[(2E)-4-(trityloxy)but-2-en-1-yl]pyrimidine-2,4(1H,3H)-dione (wild type enzyme, at pH 8.0 and 25°); Plasmodium falciparum [Recio 2011]
- 0.0006 mM for 1-[(E)-4-trityloxy-2-butenyl]uracil; Plasmodium falciparum [Nguyen 2006]
- 0.0006 mM for 1-[3-(tritylamino)propyl]pyrimidine-2,4(1H,3H)-dione (mutant enzyme I117A, at pH 8.0 and 25°); Plasmodium falciparum [Recio 2011]
- 0.0007 mM for 1-[2-(trityloxy)ethoxymethyl]uracil; Plasmodium falciparum [Nguyen 2006]
- 0.0007 mM for 1-[3-(benzhydrylaminocarbonyl)propyl]uracil (pH 8.0, temperature not specified in the publication); Plasmodium falciparum [Hampton 2013]
- 0.0007 mM for 1-[[2-(trityloxy)ethoxy]methyl]pyrimidine-2,4(1H,3H)-dione (wild type enzyme, at pH 8.0 and 25°); Plasmodium falciparum [Recio 2011]
- 0.0008 mM for 1-[(2E)-4-(trityloxy)but-2-en-1-yl]pyrimidine-2,4(1H,3H)-dione (mutant enzyme I117A, at pH 8.0 and 25°); Plasmodium falciparum [Recio 2011]
- 0.0008 mM for 1-[(2R,5S)-5-([[tert-butyl(diphenyl)silyl]oxy]methyl)-2,5-dihydrofuran-2-yl]pyrimidine-2,4(1H,3H)-dione (mutant enzyme I117A, at pH 8.0 and 25°); Plasmodium falciparum [Recio 2011]
- 0.0009 mM for 1-[4-hydroxy-2-(trityloxymethyl)butyl]uracil; Plasmodium falciparum [Nguyen 2006]
- 0.0009 mM for alpha-beta-imido-dUTP (pH 8, 25°C); Leishmania major [Hidalgo-Zarco 2001]
- 0.0012 mM for 1-[(2R,5S)-5-([[tert-butyl(diphenyl)silyl]oxy]methyl)-2,5-dihydrofuran-2-yl]pyrimidine-2,4(1H,3H)-dione (wild type enzyme, at pH 8.0 and 25°); Plasmodium falciparum [Recio 2011]
- 0.0012 mM for 1-[(Z)-4-trityloxy-2-butenyl]uracil; Plasmodium falciparum [Nguyen 2006]
- 0.0013 mM for 1-(2-amido-4-trityloxybutyl)uracil (pH and temperature not specified in the publication); Plasmodium falciparum [Baragana 2011]
- 0.0013 mM for 1-[4-acetoxy-3-(tritylaminomethyl)butyl]uracil; Plasmodium falciparum [Nguyen 2006]
- 0.0013 mM for 2',5'-dideoxy-5'-(tritylamino)uridine (mutant enzyme I117A, at pH 8.0 and 25°); Plasmodium falciparum [Recio 2011]
- 0.0013 mM for 5'-O-triphenylsilyl-2',3'-didehydro-2',3'-dideoxyuridine; Plasmodium falciparum [Nguyen 2005]
- 0.0014 mM for 1-(3-tritylaminopropyl)uracil; Homo sapiens [Nguyen 2006]
- 0.0014 mM for 1-[2-(methoxyethylamido)-4-trityloxybutyl]uracil (pH and temperature not specified in the publication); Plasmodium falciparum [Baragana 2011]
- 0.0016 mM for 1-(3-triphenylsilyloxypropyl)uracil; Plasmodium falciparum [Nguyen 2006]
- 0.0016 mM for 1-[(2R,5S)-5-[(trityloxy)methyl]-2,5-dihydrofuran-2-yl]pyrimidine-2,4(1H,3H)-dione (mutant enzyme I117A, at pH 8.0 and 25°); Plasmodium falciparum [Recio 2011]
- 0.0016 mM for 1-[2-(carboxy)-4-(tert-butyldiphenylsilyloxy)butyl]uracil (pH and temperature not specified in the publication); Plasmodium falciparum [Baragana 2011]
- 0.0018 mM for 1-[6-(tritylamino)hexyl]pyrimidine-2,4(1H,3H)-dione (wild type enzyme, at pH 8.0 and 25°); Plasmodium falciparum [Recio 2011]
- 0.0018 mM for 2'-deoxy-5'-O-trityluridine (pH 5.7-6.2, recombinant enzyme); Plasmodium falciparum [Whittingham 2005]
- 0.0019 mM for 1-[(2R,5S)-5-[(trityloxy)methyl]-2,5-dihydrofuran-2-yl]pyrimidine-2,4(1H,3H)-dione (wild type enzyme, at pH 8.0 and 25°); Plasmodium falciparum [Recio 2011]
- 0.002 mM for 1-(5-trityloxypentyl)uracil; Plasmodium falciparum [Nguyen 2006]
- 0.0021 mM for 1-(2-morpholinamido-4-trityloxybutyl)uracil (pH and temperature not specified in the publication); Plasmodium falciparum [Baragana 2011]
- 0.0022 mM for 1-[2-(hydroxymethyl)-4-(trityloxy)butyl]uracil; Plasmodium falciparum [Nguyen 2006]
- 0.0025 mM for 1-[4-(tert-butoxycarbonylamino)-3-(trityloxymethyl)butyl]uracil; Plasmodium falciparum [Nguyen 2006]
- 0.0027 mM for 1-(2-dimethylamido-4-trityloxybutyl)uracil (pH and temperature not specified in the publication); Plasmodium falciparum [Baragana 2011]
- 0.0028 mM for 2'-deoxy-5'-O-(triphenylsilyl)uridine (pH 5.7-6.2, recombinant enzyme); Plasmodium falciparum [Whittingham 2005]
- 0.0028 mM for 5'-O-triphenylsilyl-2'-deoxyuridine; Plasmodium falciparum [Nguyen 2005]
- 0.0033 mM for 1-[(1Z,8E)-5-([[(E)-(3,4-dihydroxy-5-methoxybenzylidene)amino]oxy]methyl)-1-(3,4-dihydroxy-5-methoxyphenyl)-3,7-dioxa-2,8-diazadeca-1,8-dien-10-yl]pyrimidine-2,4(1H,3H)-dione (in 0.2 M Tris buffer (pH 7.4), 16 mM MgCl2, at 37°C); Homo sapiens [Miyahara 2012]
- 0.0036 mM for 1-[2-(methylamido)-4-(tert-butyldiphenylsilyloxy)butyl]uracil (pH and temperature not specified in the publication); Plasmodium falciparum [Baragana 2011]
- 0.0038 mM for 1-(5-triphenylsilyloxypentyl)uracil; Plasmodium falciparum [Nguyen 2006]
- 0.0039 mM for alpha,beta-imido-dUTP (pH 7.5, 25°C, wild-type enzyme); Escherichia coli [Palmen 2008]
- 0.0043 mM for 1-(5-tritylaminopentyl)uracil; Plasmodium falciparum [Nguyen 2006]

References:
[Price 1975] Price, A.R.; Frato, J. Bacillus subtilis deoxyuridinetriphosphatase and its bacteriophage PBS2-induced inhibitor (1975), J. Biol. Chem., 250, 8804-8811.
[Shlomai 1978] Shlomai, J.; Kornberg, A. Deoxyuridine triphosphatase of Escherichia coli. Purification, properties, and use as a reagent to reduce uracil incorporation into DNA (1978), J. Biol. Chem., 253, 3305-3312.
[Williams 1979] Williams, M.V.; Cheng, Y. Human deoxyuridine triphosphate nucleotidohydrolase. Purification and characterization of the deoxyuridine triphosphate nucleotidohydrolase from acute lymphocytic leukemia (1979), J. Biol. Chem., 254, 2897-2901.
[Wist 1979] Wist, E. Partial purification of deoxyuridine triphosphate nucleotidohydrolase and its effect on DNA synthesis in isolated HeLa cell nuclei (1979), Biochim. Biophys. Acta, 565, 98-106.
[Hokari 1982] Hokari, S.; Sakagishi, Y.; Tsukada, K. Enhanced activity of deoxyuridine 5'-triphosphatase in regenerating rat liver (1982), Biochem. Biophys. Res. Commun., 108, 95-101.
[Ingraham 1982] Ingraham, H.A.; Goulian, M. Deoxyuridine triphosphatase: a potential site of interaction with pyrimidine nucleotide analogues (1982), Biochem. Biophys. Res. Commun., 109, 746-752.
[Caradonna 1984] Caradonna, S.J.; Adamkiewicz, D.M. Purification and properties of the deoxyuridine triphosphate nucleotidohydrolase enzyme derived from HeLa S3 cells. Comparison to a distinct dUTP nucleotidohydrolase induced in herpes simplex virus-infected HeLa S3 cells (1984), J. Biol. Chem., 259, 5459-5464.
[Williams 1984a] Williams, M.V.; Pollack, J.D. Purification and characterization of a dUTPase from Acholeplasma laidlawii B-PG9 (1984), J. Bacteriol., 159, 278-282.
[Williams 1984b] Williams, M.V. Deoxyuridine triphosphate nucleotidohydrolase induced by herpes simplex virus type 1. Purification and characterization of induced enzyme (1984), J. Biol. Chem., 259, 10080-10084.
[Giroir 1987] Giroir, L.E.; Deutsch, W.A. Drosophila deoxyuridine triphosphatase. Purification and characterization (1987), J. Biol. Chem., 262, 130-134.
[Williams 1987] Williams, M.V.; Parris, D.S. Characterization of a herpes simplex virus type 2 deoxyuridine triphosphate nucleotidohydrolase and mapping of a gene conferring type specificity for the enzyme (1987), Virology, 156, 282-292.
[Hokari 1987] Hokari, S.; Sakagishi, Y. Purification and characterization of deoxyuridine triphosphate nucleotidohydrolase from anemic rat spleen: a trimer composition of the enzyme protein (1987), Arch. Biochem. Biophys., 253, 350-356.
[Camacho 2000] Camacho, A.; Hilgado-Zarco, F.; Bernier-Villamor, V.; Ruiz-PeæRez, L.M.; Gonzalez-Pacanowska, D. Properties of Leishmania major dUTP nucleotidohydrolase, a distinct nucleotide-hydrolysing enzyme in kinetoplastids (2000), Biochem. J., 346, 163-168.
[Roseman 1996] Roseman, N.A.; Evans, R.K.; Mayer, E.L.; Rossi, M.A.; Slabaugh, M.B. Purification and characterization of the vaccinia virus deoxyuridine triphosphatase expressed in Escherichia coli (1996), J. Biol. Chem., 271, 23506-23511.
[Nord 1997] Nord, J.; Larsson, G.;Kvassman, J.O.; Rosengren, A.M.; Nyman, P.O. dUTPase from the retrovirus equine infectious anemia virus: specificity, turnover and inhibition (1997), FEBS Lett., 414, 271-274.
[Shao 1997] Shao, H.; Robek, M.D.; Threadgill, D.S.; Mankowski, L.S.; Cameron , C.E.; Fuller, F.J.; Payne, S.L. Characterization and mutational studies of equine infectious anemia virus dUTPase (1997), Biochim. Biophys. Acta, 1339, 181-191.
[Pardo 1990] Pardo, E.G.; Gutierrez, C Cell cycle-and differentiation stage-dependent variation of dUTPase activity in higher plant cells (1990), Exp. Cell Res., 186, 90-98.
[Bergman 1998] Bergman, A.C.; Nyman, P.O.; Larsson, G. Kinetic properties and stereospecificity of the monomeric dUTPase from herpes simplex virus type 1 (1998), FEBS Lett., 441, 327-330.
[Huffman 2003] Huffman, J.L.; Li, H.; White, R.H.; Tainer, J.A. Structural basis for recognition and catalysis by the bifunctional dCTP deaminase and dUTPase from Methanococcus jannaschii (2003), J. Mol. Biol., 331, 885-896.
[Persson 2001] Persson, R.; Harkiolaki, M.; McGeehan, J.; Wilson, K.S. Crystallization and preliminary crystallographic analysis of deoxyuridine 5'-triphosphate nucleotidohydrolase from Bacillus subtilis (2001), Acta Crystallogr. Sect. D, 57, 876-878.
[Bernier-Villamor 2002] Bernier-Villamor, V.; Camacho, A.; Hidalgo-Zarco, F.; Perez, J.; Ruiz-Perez, L.M.; Gonzalez-Pacanowska, D. Characterization of deoxyuridine 5'-triphosphate nucleotidohydrolase from Trypanosoma cruzi (2002), FEBS Lett., 526, 147-150.
[Kovari 2004a] Kovari, J.; Barabas, O.; Takacs, E.; Bekesi, A.; Dubrovay, Z.; Pongracz, V.; Zagyva, I.; Imre, T.; Szabo, P.; Vertessy, B.G. Altered active site flexibility and a structural metal-binding site in eukaryotic dUTPase: kinetic characterization, folding, and crystallographic studies of the homotrimeric Drosophila enzyme (2004), J. Biol. Chem., 279, 17932-17944.
[Hidalgo-Zarco 2001] Hidalgo-Zarco, F.; Camacho, A.G.; Bernier-Villamor, V.; Nord, J.; Ruiz-Perez, L.M.; Gonzalez-Pacanowska, D. Kinetic properties and inhibition of the dimeric dUTPase-dUDPase from Leishmania major (2001), Protein Sci., 10, 1426-1433.
[Studebaker 2005] Studebaker, A.W.; Lafuse, W.P.; Kloesel, R.; Williams, M.V. Modulation of human dUTPase using small interfering RNA (2005), Biochem. Biophys. Res. Commun., 327, 306-310.
[Nguyen 2005] Nguyen, C.; Kasinathan, G.; Leal-Cortijo, I.; Musso-Buendia, A.; Kaiser, M.; Brun, R.; Ruiz-Perez, L.M.; Johansson, N.G.; Gonzalez-Pacanowska, D.; Gilbert, I.H. Deoxyuridine triphosphate nucleotidohydrolase as a potential antiparasitic drug target (2005), J. Med. Chem., 48, 5942-5954.
[Nguyen 2006] Nguyen, C.; Ruda, G.F.; Schipani, A.; Kasinathan, G.; Leal, I.; Musso-Buendia, A.; Kaiser, M.; Brun, R.; Ruiz-Perez, L.M.; Sahlberg, B.L.; Johansson, N.G.; Gonzalez-Pacanowska, D.; Gilbert, I.H. Acyclic nucleoside analogues as inhibitors of Plasmodium falciparum dUTPase (2006), J. Med. Chem., 49, 4183-4195.
[Zhang 2005] Zhang, Y.; Moriyama, H.; Homma, K.; Van Etten, J.L. Chlorella virus-encoded deoxyuridine triphosphatases exhibit different temperature optima (2005), J. Virol., 79, 9945-9953.
[Persson 2005] Persson, R.; McGeehan, J.; Wilson, K.S. Cloning, expression, purification, and characterisation of the dUTPase encoded by the integrated Bacillus subtilis temperate bacteriophage SPbeta (2005), Protein Expr. Purif., 42, 92-99.
[Stout 2004] Stout, C.D. Induced fit, drug design, and dUTPase (2004), Structure, 12, 2-3.
[Whittingham 2005] Whittingham, J.L.; Leal, I.; Nguyen, C.; Kasinathan, G.; Bell, E.; Jones, A.F.; Berry, C.; Benito, A.; Turkenburg, J.P.; Dodson, E.J.; Perez, L.M.; Wilkinson, A.J.; Johansson, N.G.; Brun, R.; Gilbert, I.H.; Pacanowska, D.G.; Wilson, K.S. dUTPase as a platform for antimalarial drug design: structural basis for the selectivity of a class of nucleoside inhibitors (2005), Structure, 13, 329-338.
[Kajimoto 2008] Kajimoto, S.; Horie, M.; Manabe, H.; Masuda, Y.; Shibayama-Imazu, T.; Nakajo, S.; Gong, X.F.; Obama, T.; Itabe, H.; Nakaya, K. A tyrosine kinase inhibitor, beta-hydroxyisovalerylshikonin, induced apoptosis in human lung cancer DMS114 cells through reduction of dUTP nucleotidohydrolase activity (2008), Biochim. Biophys. Acta, 1782, 41-50.
[McCarthy 2006] McCarthy, O.K.; Schipani, A.; Buendia, A.M.; Ruiz-Perez, L.M.; Kaiser, M.; Brun, R.; Pacanowska, D.G.; Gilbert, I.H. Design, synthesis and evaluation of novel uracil amino acid conjugates for the inhibition of Trypanosoma cruzi dUTPase (2006), Bioorg. Med. Chem. Lett., 16, 3809-3812.
[Varga 2007] Varga, B.; Barabas, O.; Kovari, J.; Toth, J.; Hunyadi-Gulyas, E.; Klement, E.; Medzihradszky, K.F.; Toelgyesi, F.; Fidy, J.; Vertessy, B.G. Active site closure facilitates juxtaposition of reactant atoms for initiation of catalysis by human dUTPase (2007), FEBS Lett., 581, 4783-4788.
[Toth 2007] Toth, J.; Varga, B.; Kovacs, M.; Malnasi-Csizmadia, A.; Vertessy, B.G. Kinetic mechanism of human dUTPase, an essential nucleotide pyrophosphatase enzyme (2007), J. Biol. Chem., 282, 33572-33582.
[Helt 2008] Helt, S.S.; Thymark, M.; Harris, P.; Aagaard, C.; Dietrich, J.; Larsen, S.; Willemoes, M. Mechanism of dTTP inhibition of the bifunctional dCTP deaminase:dUTPase encoded by Mycobacterium tuberculosis (2008), J. Mol. Biol., 376, 554-569.
[Cho 2007] Cho, Y.; Lee, H.S.; Kim, Y.J.; Kang, S.G.; Kim, S.J.; Lee, J.H. Characterization of a dUTPase from the hyperthermophilic archaeon Thermococcus onnurineus NA1 and its application in polymerase chain reaction amplification (2007), Mar. Biotechnol., 9, 450-458.
[Kovari 2008] Kovari, J.; Barabas, O.; Varga, B.; Bekesi, A.; Toelgyesi, F.; Fidy, J.; Nagy, J.; Vertessy, B.G. Methylene substitution at the alpha-beta bridging position within the phosphate chain of dUDP profoundly perturbs ligand accommodation into the dUTPase active site (2008), Proteins, 71, 308-319.
[Palmen 2008] Palmen, L.G.; Becker, K.; Buelow, L.; Kvassman, J.O. A double role for a strictly conserved serine: further insights into the dUTPase catalytic mechanism (2008), Biochemistry, 47, 7863-7874.
[Quesada-Soriano 2008] Quesada-Soriano, I.; Leal, I.; Casas-Solvas, J.M.; Vargas-Berenguel, A.; Baron, C.; Ruiz-Perez, L.M.; Gonzalez-Pacanowska, D.; Garcia-Fuentes, L. Kinetic and thermodynamic characterization of dUTP hydrolysis by Plasmodium falciparum dUTPase (2008), Biochim. Biophys. Acta, 1784, 1347-1355.
[McCarthy 2009] McCarthy, O.; Musso-Buendia, A.; Kaiser, M.; Brun, R.; Ruiz-Perez, L.M.; Johansson, N.G.; Pacanowska, D.G.; Gilbert, I.H. Design, synthesis and evaluation of novel uracil acetamide derivatives as potential inhibitors of Plasmodium falciparum dUTP nucleotidohydrolase (2009), Eur. J. Med. Chem., 44, 678-688.
[Musso-Buendia 2009] Musso-Buendia, J.A.; Vidal, A.E.; Kasinthan, G.; Nguyen, C.; Carrero-Lerida, J.; Ruiz-Perez, L.M.; Wilson, K.; Johansson, N.G.; Gilbert, I.H.; Gonzalez-Pacanowska, D. Kinetic properties and inhibition of the dimeric dUTPase-dUDPase from Campylobacter jejuni (2009), J. Enzyme Inhib. Med. Chem., 24, 111-116.
[Siggaard 2009] Siggaard, J.H.; Johansson, E.; Vognsen, T.; Helt, S.S.; Harris, P.; Larsen, S.; Willemoes, M. Concerted bifunctionality of the dCTP deaminase-dUTPase from Methanocaldococcus jannaschii: a structural and pre-steady state kinetic analysis (2009), Arch. Biochem. Biophys., 490, 42-49.
[Quesada-Soriano 2010] Quesada-Soriano, I.; Casas-Solvas, J.M.; Recio, E.; Ruiz-Perez, L.M.; Vargas-Berenguel, A.; Gonzalez-Pacanowska, D.; Garcia-Fuentes, L. Kinetic properties and specificity of trimeric Plasmodium falciparum and human dUTPases (2010), Biochimie, 92, 178-186.
[Takacs 2010] Takacs, E.; Nagy, G.; Leveles, I.; Harmat, V.; Lopata, A.; Toth, J.; Vertessy, B.G. Direct contacts between conserved motifs of different subunits provide major contribution to active site organization in human and mycobacterial dUTPases (2010), FEBS Lett., 584, 3047-3054.
[Palmen 2010] Palmen, L.G.; Kvassman, J.O. Differential inhibition of homotrimeric dUTPases by the 3-azido derivative of dideoxy-UTP (2010), J. Enzyme Inhib. Med. Chem., 25, 146-150.
[Pecsi 2010] Pecsi, I.; Leveles, I.; Harmat, V.; Vertessy, B.G.; Toth, J. Aromatic stacking between nucleobase and enzyme promotes phosphate ester hydrolysis in dUTPase (2010), Nucleic Acids Res., 38, 7179-7186.
[Tchigvintsev 2011] Tchigvintsev, A.; Singer, A.U.; Flick, R.; Petit, P.; Brown, G.; Evdokimova, E.; Savchenko, A.; Yakunin, A.F. Structure and activity of the Saccharomyces cerevisiae dUTP pyrophosphatase DUT1, an essential housekeeping enzyme (2011), Biochem. J., 437, 243-253.
[Baragana 2011] Baragana, B.; McCarthy, O.; Sanchez, P.; Bosch-Navarrete, C.; Kaiser, M.; Brun, R.; Whittingham, J.L.; Roberts, S.M.; Zhou, X.X.; Wilson, K.S.; Johansson, N.G.; Gonzalez-Pacanowska, D.; Gilbert, I.H. beta-Branched acyclic nucleoside analogues as inhibitors of Plasmodium falciparum dUTPase (2011), Bioorg. Med. Chem., 19, 2378-2391.
[Recio 2011] Recio, E.; Musso-Buendia, A.; Vidal, A.E.; Ruda, G.F.; Kasinathan, G.; Nguyen, C.; Ruiz-Perez, L.M.; Gilbert, I.H.; Gonzalez-Pacanowska, D. Site-directed mutagenesis provides insights into the selective binding of trityl derivatives to Plasmodium falciparum dUTPase (2011), Eur. J. Med. Chem., 46, 3309-3314.
[Ramalho 2011] Ramalho, T.C.; Caetano, M.S.; Josa, D.; Luz, G.P.; Freitas, E.A.; da Cunha, E.F. Molecular modeling of Mycobacterium tuberculosis dUTpase: docking and catalytic mechanism studies (2011), J. Biomol. Struct. Dyn., 28, 907-917.
[Miyakoshi 2012] Miyakoshi, H.; Miyahara, S.; Yokogawa, T.; Chong, K.T.; Taguchi, J.; Endoh, K.; Yano, W.; Wakasa, T.; Ueno, H.; Takao, Y.; Nomura, M.; Shuto, S.; Nagasawa, H.; Fukuoka, M. Synthesis and discovery of N-carbonylpyrrolidine- or N-sulfonylpyrrolidine-containing uracil derivatives as potent human deoxyuridine triphosphatase inhibitors (2012), J. Med. Chem., 55, 2960-2969.
[Miyahara 2012] Miyahara, S.; Miyakoshi, H.; Yokogawa, T.; Chong, K.T.; Taguchi, J.; Muto, T.; Endoh, K.; Yano, W.; Wakasa, T.; Ueno, H.; Takao, Y.; Fujioka, A.; Hashimoto, A.; Itou, K.; Yamamura, K.; Nomura, M.; Nagasawa, H.; Shuto, S.; Fukuoka, M. Discovery of highly potent human deoxyuridine triphosphatase inhibitors based on the conformation restriction strategy (2012), J. Med. Chem., 55, 5483-5496.
[Hampton 2013] Hampton, S.E.; Schipani, A.; Bosch-Navarrete, C.; Recio, E.; Kaiser, M.; Kahnberg, P.; Gonzalez-Pacanowska, D.; Johansson, N.G.; Gilbert, I.H. Investigation of acyclic uridine amide and 5-amido nucleoside analogues as potential inhibitors of the Plasmodium falciparum dUTPase (2013), Bioorg. Med. Chem., 21, 5876-5885.
[Benedek 2018] Benedek, A.; Poeloeskei, I.; Ozohanics, O.; Vekey, K.; Vertessy, B.G. The Stl repressor from Staphylococcus aureus is an efficient inhibitor of the eukaryotic fruitfly dUTPase (2018), FEBS Open Bio, 8, 158-167 .
[Kerepesi 2016] Kerepesi, C.; Szabo, J.E.; Papp-Kadar, V.; Dobay, O.; Szabo, D.; Grolmusz, V.; Vertessy, B.G. Life without dUTPase (2016), Front. Microbiol., 7, 1768 .
[Nyiri 2018] Nyiri, K.; Mertens, H.D.T.; Tihanyi, B.; Nagy, G.N.; Kohegyi, B.; Matejka, J.; Harris, M.J.; Szabo, J.E.; Papp-Kadar, V.; Nemeth-Pongracz, V.; Ozohanics, O.; Vekey, K.; Svergun, D.I.; Borysik, A.J.; Vertessy, B.G. Structural model of human dUTPase in complex with a novel proteinaceous inhibitor (2018), Sci. Rep., 8, 4326 .